Relations of Homo sapiens KIR2DS4 in Comparative Toxicogenomics Database, through Pathway Commons

KIR2DS4 is affected by 5-azacytidine [PMID 18945643]; bisphenol A [PMID 31601247]; bortezomib [PMID 20977926]; cadmium atom [PMID 24376830]; cyclosporin A [PMID 27989131]; fulvestrant [PMID 31601247]; valproic acid [PMID 29154799].